Pdss1-Pdss2 (All trans-polyprenyl-diphosphate synthase PDSS1, Q33DR2, Q33DR3), Mus musculus
============================================================

Lipid metabolism enzyme curated in SwissLipids (SLC:000000048). Curated reactions: 1.

- 1 (2E,6E)-farnesyl diphosphate + 6 isopentenyl diphosphate => 1 all-trans-nonaprenyl diphosphate + 6 diphosphate [RHEA:55365]